Organism: Arabidopsis thaliana (Mouse-ear cress)

Member: Brassinosteroid-related acyltransferase 1, gene BAT1 (At4g31910), UniProt Q9SZ58, EC 2.3.1.-
  Location: Endoplasmic reticulum. Nucleus
  Function: Brassinosteroids (BR) acyltransferase with acyl-CoA ligase activity toward brassinolide (BL), castasterone (CS), typhasterol (TY), 6-deoxotyphasterol (6-deoxoTY), and 6-deoxocastasterone (6-deoxoCS) and thus converts them to corresponding lauroyl esters (PubMed:23020607, PubMed:23071642, PubMed:23204503). Regulates BR homeostasis and promotes BR-mediated cell growth regulation (PubMed:23071642, PubMed:23204503). Involved in vascular bundle development (PubMed:23020607).
  Evidence for the pathway: experimental (PMID:23071642, PMID:23204503)
Member: Protein BRI1-5 ENHANCED 1, gene BEN1 (At2g45400), UniProt O22133, EC 1.1.1.-
  Location: Cytoplasm
  Function: Element of the brassinosteroid metabolic pathway that regulates typhasterol (TY), castasterone (CS) and brassinolide (BL) levels (PubMed:17521414). Involved in the control of organ elongation (PubMed:17521414, PubMed:23893742).
  Evidence for the pathway: experimental (PMID:17521414)
Member: Cytochrome P450 85A1, gene CYP85A1 (At5g38970), UniProt Q9FMA5, EC 1.14.14.179
  6-deoxoteasterone + reduced [NADPH--hemoprotein reductase] + O2 => 6alpha-hydroxyteasterone + oxidized [NADPH--hemoprotein reductase] + H2O + H(+) [RHEA:69959] PMID:11402205
  6alpha-hydroxytyphasterol + reduced [NADPH--hemoprotein reductase] + O2 => teasterone + oxidized [NADPH--hemoprotein reductase] + 2 H2O + H(+) [RHEA:69963] PMID:11402205
  3-dehydro-6-deoxoteasterone + reduced [NADPH--hemoprotein reductase] + O2 => 3-dehydro-6alpha-hydroxyteasterone + oxidized [NADPH--hemoprotein reductase] + H2O + H(+) [RHEA:69947] PMID:11402205
  3-dehydro-6alpha-hydroxyteasterone + reduced [NADPH--hemoprotein reductase] + O2 => 3-dehydroteasterone + oxidized [NADPH--hemoprotein reductase] + 2 H2O + H(+) [RHEA:69951] PMID:11402205
  6-deoxotyphasterol + reduced [NADPH--hemoprotein reductase] + O2 => 6alpha-hydroxytyphasterol + oxidized [NADPH--hemoprotein reductase] + H2O + H(+) [RHEA:69939] PMID:11402205
  6alpha-hydroxytyphasterol + reduced [NADPH--hemoprotein reductase] + O2 => typhasterol + oxidized [NADPH--hemoprotein reductase] + 2 H2O + H(+) [RHEA:69943] PMID:11402205
  6-deoxocastasterone + reduced [NADPH--hemoprotein reductase] + O2 => 6alpha-hydroxycastasterone + oxidized [NADPH--hemoprotein reductase] + H2O + H(+) [RHEA:69875] PMID:11402205
  6alpha-hydroxycastasterone + reduced [NADPH--hemoprotein reductase] + O2 => castasterone + oxidized [NADPH--hemoprotein reductase] + 2 H2O + H(+) [RHEA:69879] PMID:11402205
  6-deoxocastasterone + 2 reduced [NADPH--hemoprotein reductase] + 2 O2 => castasterone + 2 oxidized [NADPH--hemoprotein reductase] + 3 H2O + 2 H(+) [RHEA:70031] PMID:11402205, PMID:16024588
  6-deoxoteasterone + 2 reduced [NADPH--hemoprotein reductase] + 2 O2 => teasterone + 2 oxidized [NADPH--hemoprotein reductase] + 3 H2O + 2 H(+) [RHEA:70043] PMID:11402205
  6-deoxotyphasterol + 2 reduced [NADPH--hemoprotein reductase] + 2 O2 => typhasterol + 2 oxidized [NADPH--hemoprotein reductase] + 3 H2O + 2 H(+) [RHEA:70035] PMID:11402205
  3-dehydro-6-deoxoteasterone + 2 reduced [NADPH--hemoprotein reductase] + 2 O2 => 3-dehydroteasterone + 2 oxidized [NADPH--hemoprotein reductase] + 3 H2O + 2 H(+) [RHEA:70039] PMID:11402205
  Cofactors: heme
  Location: Membrane; Single-pass membrane protein
  Function: Catalyzes the C6-oxidation step in brassinosteroids biosynthesis (PubMed:11402205, PubMed:12529536, PubMed:16024588). Converts 6-deoxocastasterone (6-deoxoCS) to castasterone (CS) (PubMed:16024588). May also convert 6-deoxoteasterone (6-deoxoTE) to teasterone (TE), 3-dehydro-6-deoxoteasterone (6-deoxo3DT, 6-deoxo-3-DHT) to 3-dehydroteasterone (3DT, 3-DHT), and 6-deoxotyphasterol (6-deoxoTY) to typhasterol (TY) (PubMed:11402205, PubMed:12529536). Required for the initiation of female gametogenesis (megagametogenesis) (PubMed:21364326).
  Evidence for the pathway: experimental (PMID:11402205, PMID:16024588)
Member: Cytochrome P450 85A2, gene CYP85A2 (At3g30180), UniProt Q940V4, EC 1.14.14.180, 1.14.14.-, 1.14.14.179
  6-deoxoteasterone + reduced [NADPH--hemoprotein reductase] + O2 => 6alpha-hydroxyteasterone + oxidized [NADPH--hemoprotein reductase] + H2O + H(+) [RHEA:69959] PMID:11402205
  6alpha-hydroxytyphasterol + reduced [NADPH--hemoprotein reductase] + O2 => teasterone + oxidized [NADPH--hemoprotein reductase] + 2 H2O + H(+) [RHEA:69963] PMID:11402205
  3-dehydro-6-deoxoteasterone + reduced [NADPH--hemoprotein reductase] + O2 => 3-dehydro-6alpha-hydroxyteasterone + oxidized [NADPH--hemoprotein reductase] + H2O + H(+) [RHEA:69947] PMID:11402205
  3-dehydro-6alpha-hydroxyteasterone + reduced [NADPH--hemoprotein reductase] + O2 => 3-dehydroteasterone + oxidized [NADPH--hemoprotein reductase] + 2 H2O + H(+) [RHEA:69951] PMID:11402205
  6-deoxotyphasterol + reduced [NADPH--hemoprotein reductase] + O2 => 6alpha-hydroxytyphasterol + oxidized [NADPH--hemoprotein reductase] + H2O + H(+) [RHEA:69939] PMID:11402205
  6alpha-hydroxytyphasterol + reduced [NADPH--hemoprotein reductase] + O2 => typhasterol + oxidized [NADPH--hemoprotein reductase] + 2 H2O + H(+) [RHEA:69943] PMID:11402205
  6-deoxocastasterone + reduced [NADPH--hemoprotein reductase] + O2 => 6alpha-hydroxycastasterone + oxidized [NADPH--hemoprotein reductase] + H2O + H(+) [RHEA:69875] PMID:11402205
  6alpha-hydroxycastasterone + reduced [NADPH--hemoprotein reductase] + O2 => castasterone + oxidized [NADPH--hemoprotein reductase] + 2 H2O + H(+) [RHEA:69879] PMID:11402205
  6-deoxo-28-norteasterone + 2 reduced [NADPH--hemoprotein reductase] + 2 O2 => 28-norteasterone + 2 oxidized [NADPH--hemoprotein reductase] + 3 H2O + 2 H(+) [RHEA:70111] PMID:11402205
  6-deoxo-28-norteasterone + reduced [NADPH--hemoprotein reductase] + O2 => 6alpha-hydroxy-28-norteasterone + oxidized [NADPH--hemoprotein reductase] + H2O + H(+) [RHEA:70115] PMID:11402205
  6alpha-hydroxy-28-norteasterone + reduced [NADPH--hemoprotein reductase] + O2 => 28-norteasterone + oxidized [NADPH--hemoprotein reductase] + 2 H2O + H(+) [RHEA:70119] PMID:11402205
  6-deoxo-28-nortyphasterol + 2 reduced [NADPH--hemoprotein reductase] + 2 O2 => 28-nortyphasterol + 2 oxidized [NADPH--hemoprotein reductase] + 3 H2O + 2 H(+) [RHEA:70135] PMID:11402205
  6-deoxo-28-nortyphasterol + reduced [NADPH--hemoprotein reductase] + O2 => 6alpha-hydroxy-28-nortyphasterol + oxidized [NADPH--hemoprotein reductase] + H2O + H(+) [RHEA:70139] PMID:11402205
  6alpha-hydroxy-28-nortyphasterol + reduced [NADPH--hemoprotein reductase] + O2 => 28-nortyphasterol + oxidized [NADPH--hemoprotein reductase] + 2 H2O + H(+) [RHEA:70143] PMID:11402205
  6-deoxo-28-norcastasterone + 2 reduced [NADPH--hemoprotein reductase] + 2 O2 => 28-norcastasterone + 2 oxidized [NADPH--hemoprotein reductase] + 3 H2O + 2 H(+) [RHEA:70147] PMID:11402205
  6-deoxo-28-norcastasterone + reduced [NADPH--hemoprotein reductase] + O2 => 6alpha-hydroxy-28-norcastasterone + oxidized [NADPH--hemoprotein reductase] + H2O + H(+) [RHEA:70151] PMID:11402205
  6alpha-hydroxy-28-norcastasterone + reduced [NADPH--hemoprotein reductase] + O2 => 28-norcastasterone + oxidized [NADPH--hemoprotein reductase] + 2 H2O + H(+) [RHEA:70155] PMID:11402205
  3-dehydro-6-deoxo-28-norteasterone + 2 reduced [NADPH--hemoprotein reductase] + 2 O2 => 6-dehydro-28-norteasterone + 2 oxidized [NADPH--hemoprotein reductase] + 3 H2O + 2 H(+) [RHEA:70123] PMID:11402205
  3-dehydro-6-deoxo-28-norteasterone + reduced [NADPH--hemoprotein reductase] + O2 => 3-dehydro-6alpha-hydroxy-28-norteasterone + oxidized [NADPH--hemoprotein reductase] + H2O + H(+) [RHEA:70127] PMID:11402205
  3-dehydro-6alpha-hydroxy-28-norteasterone + reduced [NADPH--hemoprotein reductase] + O2 => 6-dehydro-28-norteasterone + oxidized [NADPH--hemoprotein reductase] + 2 H2O + H(+) [RHEA:70131] PMID:11402205
  teasterone + reduced [NADPH--hemoprotein reductase] + O2 => 7-oxateasterone + oxidized [NADPH--hemoprotein reductase] + H2O + H(+) [RHEA:70015] PMID:18685225
  castasterone + reduced [NADPH--hemoprotein reductase] + O2 => brassinolide + oxidized [NADPH--hemoprotein reductase] + H2O + H(+) [RHEA:69923] PMID:15710611, PMID:16024588, PMID:18685225
  typhasterol + reduced [NADPH--hemoprotein reductase] + O2 => 7-oxatyphasterol + oxidized [NADPH--hemoprotein reductase] + H2O + H(+) [RHEA:70019] PMID:18685225
  6-deoxocastasterone + 2 reduced [NADPH--hemoprotein reductase] + 2 O2 => castasterone + 2 oxidized [NADPH--hemoprotein reductase] + 3 H2O + 2 H(+) [RHEA:70031] PMID:11402205, PMID:15710611, PMID:16024588
  6-deoxoteasterone + 2 reduced [NADPH--hemoprotein reductase] + 2 O2 => teasterone + 2 oxidized [NADPH--hemoprotein reductase] + 3 H2O + 2 H(+) [RHEA:70043] PMID:11402205
  6-deoxotyphasterol + 2 reduced [NADPH--hemoprotein reductase] + 2 O2 => typhasterol + 2 oxidized [NADPH--hemoprotein reductase] + 3 H2O + 2 H(+) [RHEA:70035] PMID:11402205
  3-dehydro-6-deoxoteasterone + 2 reduced [NADPH--hemoprotein reductase] + 2 O2 => 3-dehydroteasterone + 2 oxidized [NADPH--hemoprotein reductase] + 3 H2O + 2 H(+) [RHEA:70039] PMID:11402205
  Cofactors: heme
  Location: Membrane; Single-pass membrane protein. Endoplasmic reticulum
  Evidence for the pathway: experimental (PMID:11402205, PMID:15710611, PMID:16024588, PMID:22170941)
Member: 3beta,22alpha-dihydroxysteroid 3-dehydrogenase, gene CYP90A1 (At5g05690), UniProt Q42569, EC 1.14.19.79
  (22S)-22-hydroxycampesterol + reduced [NADPH--hemoprotein reductase] + O2 => (22S)-22-hydroxycampest-4-en-3-one + oxidized [NADPH--hemoprotein reductase] + 2 H2O + H(+) [RHEA:69971] PMID:22822057
  6-deoxoteasterone + reduced [NADPH--hemoprotein reductase] + O2 => 3-dehydro-6-deoxoteasterone + oxidized [NADPH--hemoprotein reductase] + 2 H2O + H(+) [RHEA:69983] PMID:22822057
  6-deoxycathasterone + reduced [NADPH--hemoprotein reductase] + O2 = (22S,24R)-22-hydroxy-5alpha-ergostan-3-one + oxidized [NADPH--hemoprotein reductase] + 2 H2O + H(+) [RHEA:69975] PMID:22822057
  (22R,23R)-22,23-dihydroxycampesterol + reduced [NADPH--hemoprotein reductase] + O2 => (22R,23R)-22,23-dihydroxycampest-4-en-3-one + oxidized [NADPH--hemoprotein reductase] + 2 H2O + H(+) [RHEA:69979] PMID:22822057
  Cofactors: heme
  Location: Membrane; Single-pass membrane protein
  Evidence for the pathway: experimental (PMID:22822057)
Member: Steroid (22S)-hydroxylase, gene CYP90B1 (At3g50660), UniProt O64989, EC 1.14.14.178
  a C27-steroid + reduced [NADPH--hemoprotein reductase] + O2 => a (22S)-22-hydroxy C27-steroid + oxidized [NADPH--hemoprotein reductase] + H2O + H(+) [RHEA:70059] PMID:16460510
  a C28-steroid + reduced [NADPH--hemoprotein reductase] + O2 => a (22S)-22-hydroxy C28-steroid + oxidized [NADPH--hemoprotein reductase] + H2O + H(+) [RHEA:70063] PMID:16460510, PMID:9490746
  a C29-steroid + reduced [NADPH--hemoprotein reductase] + O2 => a (22S)-22-hydroxy C29-steroid + oxidized [NADPH--hemoprotein reductase] + H2O + H(+) [RHEA:70067] PMID:16460510
  cholesterol + reduced [NADPH--hemoprotein reductase] + O2 => (22S)-22-hydroxycholesterol + oxidized [NADPH--hemoprotein reductase] + H2O + H(+) [RHEA:69839] PMID:16460510
  cholestanol + reduced [NADPH--hemoprotein reductase] + O2 => (22S)-22-hydroxycholestanol + oxidized [NADPH--hemoprotein reductase] + H2O + H(+) [RHEA:69871] PMID:16460510
  campestanol + reduced [NADPH--hemoprotein reductase] + O2 => 6-deoxycathasterone + oxidized [NADPH--hemoprotein reductase] + H2O + H(+) [RHEA:69831] PMID:16460510, PMID:9490746
  campesterol + reduced [NADPH--hemoprotein reductase] + O2 => (22S)-22-hydroxycampesterol + oxidized [NADPH--hemoprotein reductase] + H2O + H(+) [RHEA:69835] PMID:16460510
  6-oxocampestanol + reduced [NADPH--hemoprotein reductase] + O2 => cathasterone + oxidized [NADPH--hemoprotein reductase] + H2O + H(+) [RHEA:70003] PMID:16460510, PMID:9490746
  sitosterol + reduced [NADPH--hemoprotein reductase] + O2 => (22S)-22-hydroxysitosterol + oxidized [NADPH--hemoprotein reductase] + H2O + H(+) [RHEA:70071] PMID:16460510
  Cofactors: heme
  Location: Membrane; Single-pass membrane protein
  Function: Catalyzes the C22-alpha-hydroxylation step in brassinosteroids biosynthesis (PubMed:16460510, PubMed:9490746). Converts campesterol (CR) to (22S)-22-hydroxycampesterol (22-OHCR, 22-hydroxyCR), campestanol (CN) to 6-deoxycathasterone (6-deoxoCT), and 6-oxocampestanol (6-oxoCN) to cathasterone (CT) (PubMed:16460510, PubMed:9490746). Can also use cholesterol and cholestanol as substrates (PubMed:16460510, PubMed:9490746).
  Evidence for the pathway: experimental (PMID:16460510, PMID:9490746)
Member: 3-epi-6-deoxocathasterone 23-monooxygenase CYP90C1, gene CYP90C1 (At4g36380), UniProt Q9M066, EC 1.14.14.147, 1.14.14.-
  3-epi-6-deoxocathasterone + reduced [NADPH--hemoprotein reductase] + O2 = 6-deoxotyphasterol + oxidized [NADPH--hemoprotein reductase] + H2O + H(+) [RHEA:27321] PMID:17138693
  (22S,24R)-22-hydroxy-5alpha-ergostan-3-one + reduced [NADPH--hemoprotein reductase] + O2 = 3-dehydro-6-deoxoteasterone + oxidized [NADPH--hemoprotein reductase] + H2O + H(+) [RHEA:27325] PMID:17138693
  Cofactors: heme
  Location: Endoplasmic reticulum membrane; Single-pass membrane protein
  Evidence for the pathway: curator inference
Member: 3-epi-6-deoxocathasterone 23-monooxygenase CYP90D1, gene CYP90D1 (At3g13730), UniProt Q94IA6, EC 1.14.14.147, 1.14.14.-
  3-epi-6-deoxocathasterone + reduced [NADPH--hemoprotein reductase] + O2 = 6-deoxotyphasterol + oxidized [NADPH--hemoprotein reductase] + H2O + H(+) [RHEA:27321] PMID:17138693
  (22S,24R)-22-hydroxy-5alpha-ergostan-3-one + reduced [NADPH--hemoprotein reductase] + O2 = 3-dehydro-6-deoxoteasterone + oxidized [NADPH--hemoprotein reductase] + H2O + H(+) [RHEA:27325] PMID:17138693
  Cofactors: heme
  Location: Endoplasmic reticulum membrane; Single-pass membrane protein
  Evidence for the pathway: curator inference
Member: Steroid 5-alpha-reductase DET2, gene DET2 (At2g38050), UniProt Q38944, EC 1.3.1.22, 1.3.1.-
  a 3-oxo-5alpha-steroid + NADP(+) = a 3-oxo-Delta(4)-steroid + NADPH + H(+) [RHEA:54384] PMID:10398719, PMID:15993049, PMID:9108014
  campest-4-en-3-one + NADPH + H(+) => 5alpha-campestan-3-one + NADP(+) [RHEA:54416] PMID:22822057
  (22S)-22-hydroxycampest-4-en-3-one + NADPH + H(+) => (22S,24R)-22-hydroxy-5alpha-ergostan-3-one + NADP(+) [RHEA:69987] PMID:22822057
  3-dehydro-6-deoxoteasterone + NADP(+) => (22R,23R)-22,23-dihydroxycampest-4-en-3-one + NADPH + H(+) [RHEA:69991] PMID:22822057
  Regulation: Inhibited by the 4-azasteroids 4-MA.
  Location: Membrane; Multi-pass membrane protein
  Function: Involved in a reduction step in the biosynthesis of the plant steroid, brassinolide (BL); acts at the second step in brassinolide biosynthesis in the 5alpha-reduction of (24R)- 24-methylcholest-4-en-3-one, which is further modified to form campestanol. Can use progesterone, testosterone, androstenedione and campestenone as substrate. Also catalyzes the conversion of campest-4-en-3-one (campesta-4-en-3-one, 4-en-3-one) to campest-3-one (campesta-3-one, 3-one), of (22S,24R)-22-hydroxyergost-4-en-3-one (22-hydroxy-campesta-4-en-3-one, 22-OH-4-en-3-one) to (22S,24R)-22-hydroxy-5alpha-ergostan-3-one (22-hydroxy-campesta-3-one, 22-OH-3-one), and of (22R,23R)-22,23-dihydroxy-5alpha-campestan-3-one (22,23,diOH-4-en-3-one) to (22R,23R)-22,23-dihydroxycampest-4-en-3-one (6-deoxo3DT) (PubMed:22822057). Required for the brassinosteroid- (BR) dependent regulation of seed size and shape as well as embryo development (PubMed:23771896).
  Evidence for the pathway: experimental (PMID:22822057)

Pathway: brassinosteroid biosynthesis (plant hormone biosynthesis) in Arabidopsis thaliana (Mouse-ear cress).
